EC 1.1.1.377: L-rhamnose 1-dehydrogenase (NADP+) (BRENDA)
Synonyms: NADP+-specific L-rhamnose dehydrogenase, RhaD, Ta0747P
BRENDA pathways: degradation of hexoses

Protein:
- rhaD (G3LGQ3); Thermoplasma acidophilum [Kim 2012]

Natural substrates and products:
- L-rhamnose + NADP+ -> L-rhamno-1,4-lactone + NADPH + H+ (first enzyme of the non-phosphorylative L-rhamnose pathway in archaea); Thermoplasma acidophilum [Kim 2012]

Substrates and products:
- less than 1% activity is observed for D-mannose, myo-inositol, D-glyceraldehyde, and D-talose. No catalytic activity is detected for the following substrates: D-glucose, D-galactose, L-galactose, D-arabinose, L-arabinose, Dxylose, L-xylose, D-fucose, L-fucose, D-fructose, D-mannitol, D-xylitol, D-sorbitol, D-ribose, D-deoxyribose, D-glucosamine, N-acetyl-D-glucosamine, and D-altrose; Thermoplasma acidophilum [Kim 2012]
- L-lyxose + NADP+ -> ?; Thermoplasma acidophilum [Kim 2012]
- L-mannose + NADP+ -> ?; Thermoplasma acidophilum [Kim 2012]
- L-rhamnose + NADP+ -> L-rhamno-1,4-lactone + NADPH + H+; Thermoplasma acidophilum [Kim 2012]

Cofactors:
- NADP+ (no activity with NAD+); Thermoplasma acidophilum [Kim 2012]

KM:
- 0.1 mM for NADP+ (pH 7.0, 60°C, cosubstrate: L-lyxose); Thermoplasma acidophilum [Kim 2012]
- 0.1 mM for NADP+ (pH 7.0, 60°C, cosubstrate: L-rhamnose); Thermoplasma acidophilum [Kim 2012]
- 0.13 mM for NADP+ (pH 7.0, 60°C, cosubstrate: L-mannose); Thermoplasma acidophilum [Kim 2012]
- 0.46 mM for L-rhamnose (pH 7.0, 60°C); Thermoplasma acidophilum [Kim 2012]
- 1.37 mM for L-Lyxose (pH 7.0, 60°C); Thermoplasma acidophilum [Kim 2012]
- 6.74 mM for L-Mannose (pH 7.0, 60°C); Thermoplasma acidophilum [Kim 2012]

kcat:
- 14.88 s-1 for L-Mannose (pH 7.0, 60°C); Thermoplasma acidophilum [Kim 2012]
- 16.5 s-1 for NADP+ (pH 7.0, 60°C, cosubstrate: L-lyxose); Thermoplasma acidophilum [Kim 2012]
- 17.1 s-1 for NADP+ (pH 7.0, 60°C, cosubstrate: L-rhamnose); Thermoplasma acidophilum [Kim 2012]
- 18.08 s-1 for NADP+ (pH 7.0, 60°C, cosubstrate: L-mannose); Thermoplasma acidophilum [Kim 2012]
- 22.36 s-1 for L-rhamnose (pH 7.0, 60°C); Thermoplasma acidophilum [Kim 2012]
- 23.77 s-1 for L-Lyxose (pH 7.0, 60°C); Thermoplasma acidophilum [Kim 2012]

kcat/KM:
- 139 mM-1 s-1 for NADP+ (pH 7.0, 60°C, cosubstrate: L-mannose); Thermoplasma acidophilum [Kim 2012]
- 165 mM-1 s-1 for NADP+ (pH 7.0, 60°C, cosubstrate: L-lyxose); Thermoplasma acidophilum [Kim 2012]
- 17.35 mM-1 s-1 for L-Lyxose (pH 7.0, 60°C); Thermoplasma acidophilum [Kim 2012]
- 171 mM-1 s-1 for NADP+ (pH 7.0, 60°C, cosubstrate: L-rhamnose); Thermoplasma acidophilum [Kim 2012]
- 2.2 mM-1 s-1 for L-Mannose (pH 7.0, 60°C); Thermoplasma acidophilum [Kim 2012]
- 48.6 mM-1 s-1 for L-rhamnose (pH 7.0, 60°C); Thermoplasma acidophilum [Kim 2012]

Specific activity:
- 16.2 µmol/min/mg (pH 7.0, 60°C, substrates: L-mannose + NADP+); Thermoplasma acidophilum [Kim 2012]
- 35.1 µmol/min/mg (pH 7.0, 60°C, substrates: L-lyxose + NADP+); Thermoplasma acidophilum [Kim 2012]
- 36.2 µmol/min/mg (pH 7.0, 60°C, substrates: L-rhamnose + NADP+); Thermoplasma acidophilum [Kim 2012]

Function:
- physiological function (first enzyme of the non-phosphorylative L-rhamnose pathway in archaea); Thermoplasma acidophilum [Kim 2012]

Subunits:
- x * 31237, calculated from sequence4; Thermoplasma acidophilum [Kim 2012]
- x * 34000, SDS-PAGE; Thermoplasma acidophilum [Kim 2012]

Molecular weight:
- 31237 Da (x * 31237, calculated from sequence4); Thermoplasma acidophilum [Kim 2012]
- 34000 Da (x * 34000, SDS-PAGE); Thermoplasma acidophilum [Kim 2012]

pH optimum:
- 7 (activity towards L-rhamnose); Thermoplasma acidophilum [Kim 2012]

Temperature optimum:
- 60 °C (activity towards L-rhamnose); Thermoplasma acidophilum [Kim 2012]

Cloning:
- expression in Escherichia coli; Thermoplasma acidophilum [Kim 2012]

Names used:
- NADP+-specific L-rhamnose dehydrogenase; Thermoplasma acidophilum [Kim 2012]
- RhaD; Thermoplasma acidophilum [Kim 2012]
- Ta0747P (locus name); Thermoplasma acidophilum [Kim 2012]

References:
[Kim 2012] Kim, S.M.; Paek, K.H.; Lee, S.B. Characterization of NADP+-specific L-rhamnose dehydrogenase from the thermoacidophilic Archaeon Thermoplasma acidophilum. (2012), Extremophiles, 16, 447-454.